Gamt (MGI:MGI:1098221)
GO-CAM causal activity model. Organism: Mus musculus.

Annotated activities:
- Gamt acts causally upstream of or within spermatogenesis [PMID 15028668]
- Gamt acts causally upstream of or within regulation of multicellular organism growth [PMID 15028668]
- Gamt acts causally upstream of or within animal organ morphogenesis [PMID 15028668]
- Gamt acts causally upstream of or within creatine biosynthetic process [PMID 15028668]